Ortholog: indoleacetaldoxime dehydratase
KEGG ortholog K11868
Symbol: CYP71A13
EC: 4.8.1.3

Reactions catalysed
Indole-3-acetaldehyde oxime <=> 3-Indoleacetonitrile + H2O (R04093)

Pathways
Tryptophan metabolism (map00380)
Metabolic pathways (map01100)

Functional classification
KEGG Orthology (KO) > Brite Hierarchies > Protein families: metabolism > Cytochrome P450
Enzymes > 4. Lyases > 4.8  Nitrogen-oxygen lyases > 4.8.1  Hydro-lyases > 4.8.1.3  indoleacetaldoxime dehydratase
Cytochrome P450 > Cytochrome P450, plant type > CYP71 family

Genes in model organisms
Arabidopsis thaliana (thale cress): CYP71A18, CYP71A12, CYP71A13

Cross-references
GO: 0047720

References
Nafisi M et al. Arabidopsis cytochrome P450 monooxygenase 71A13 catalyzes the conversion of indole-3-acetaldoxime in camalexin synthesis. Plant Cell 19:2039-52 (2007) PMID:17573535 [CYP71A13]
